aspartate racemase
KEGG ortholog K01779
Symbol: racD
EC: 5.1.1.13

Reactions catalysed
L-Aspartate <=> D-Aspartate (R00491)

Pathways
Alanine, aspartate and glutamate metabolism (map00250)
D-Amino acid metabolism (map00470)
Nonribosomal peptide structures (map01054)
Metabolic pathways (map01100)

Functional classification
KEGG Orthology (KO) > Brite Hierarchies > Protein families: metabolism > Polyketide biosynthesis proteins
Enzymes > 5. Isomerases > 5.1  Racemases and epimerases > 5.1.1  Acting on amino acids and derivatives > 5.1.1.13  aspartate racemase
Polyketide biosynthesis proteins > Nonribosomal peptide tailoring proteins > Others

Cross-references
COG: COG1794
GO: 0047689

References
Yamashita T et al. Molecular identification of monomeric aspartate racemase from Bifidobacterium bifidum. Eur J Biochem 271:4798-803 (2004) doi:10.1111/j.1432-1033.2004.04445.x
